magnoflorine biosynthesis

3 reactions in ModelSEED biochemistry, ordered through shared intermediates.

1. (S)-reticuline,NADPH:oxygen oxidoreductase (C-C phenol-coupling) (rxn14005): NADPH + O2 + (+)-Reticuline => 2 H2O + NADP + (S)-Corytuberine. EC 1.14.21.-
2. S-adenosyl-L-methionine:(S)-corytuberine N-methyltransferase (rxn14200): S-Adenosyl-L-methionine + (S)-Corytuberine <=> S-Adenosyl-homocysteine + Magnoflorine. EC 2.1.1.-, 2.1.1.337
3. unnamed reaction (rxn43004): O2 + (+)-Reticuline + Reduced flavin <=> 2 H2O + 2 H+ + Flavin + (S)-Corytuberine. EC 1.14.19.51

Classes: Isoquinoline and Benzylisoquinoline Alkaloid Biosynthesis; Alkaloid Biosynthesis; Nitrogen-Containing Secondary Compound Biosynthesis; Secondary Metabolite Biosynthesis